Agomelatine Drug Metabolism Action Pathway (SMP0144052, PW145720)

Organism: Homo sapiens
Category: Drug Action

Compounds and other labels in the diagram:
Agomelatine